A biochemical reaction

Equation
ATP + 1-Phosphatidyl-D-myo-inositol 4,5-bisphosphate <=> ADP + Phosphatidylinositol-3,4,5-trisphosphate

Compounds
* ATP (C00002, C10H16N5O13P3)
* ADP (C00008, C10H15N5O10P2)
* 1-Phosphatidyl-D-myo-inositol 4,5-bisphosphate (C04637, C11H19O19P3R2)
* Phosphatidylinositol-3,4,5-trisphosphate (C05981, C11H20O22P4R2)

Substrate-product pairs
* ATP / ADP (RC00002)
* 1-Phosphatidyl-D-myo-inositol 4,5-bisphosphate / Phosphatidylinositol-3,4,5-trisphosphate (RC00078)

Pathways
* Inositol phosphate metabolism (map00562)
* Metabolic pathways (map01100)

This reaction is ATP:1-phosphatidyl-1D-myo-inositol-4,5-bisphosphate 3-phosphotransferase.
KEGG reaction R04545

Enzymes
* phosphatidylinositol-4,5-bisphosphate 3-kinase (EC 2.7.1.153)

Orthologs
* phosphatidylinositol-4,5-bisphosphate 3-kinase catalytic subunit alpha/beta/delta (PIK3CA_B_D, K00922): human PIK3CA, PIK3CB, PIK3CD, PIK3CG
* phosphoinositide-3-kinase regulatory subunit alpha/beta/delta (PIK3R1_2_3, K02649): human P3R3URF-PIK3R3, PIK3R5, PIK3R1, PIK3R2, PIK3R3
* phosphatidylinositol-4,5-bisphosphate 3-kinase catalytic subunit gamma (PIK3CG, K21289): human PIK3CG

Cross-references
* RHEA: 21295
